Oxygen
Sus scrofa, Comparative Toxicogenomics Database, MeSH D010100

Oxygen deficiency results in increased expression of mRNA:
- CAPN1, NFKBIA (PMID 9728040)

Oxygen deficiency results in increased activity of protein:
- CAPN1 (PMID 9728040)

Oxygen deficiency affects the localization of protein:
- NFKB1 (PMID 9728040)

Oxygen deficiency results in increased degradation of protein:
- NFKBIA (PMID 9728040)

Interactions in context:
- [Carbon Dioxide co-treated with Oxygen deficiency] results in decreased expression of ADCYAP1 protein (PMID 28506824)
- Nicotine inhibits the reaction [[Carbon Dioxide co-treated with Oxygen deficiency] results in decreased expression of ADCYAP1 protein] (PMID 28506824)
- [Carbon Dioxide co-treated with Oxygen deficiency] results in decreased expression of ADCYAP1R1 protein (PMID 28506824)
- Dactinomycin inhibits the reaction [Oxygen deficiency results in increased expression of CAPN1 mRNA] (PMID 9728040)
- Nicotine affects the reaction [[Oxygen deficiency co-treated with Carbon Dioxide] affects the expression of CHRNA2 protein] (PMID 28235547)
- [Oxygen deficiency co-treated with Carbon Dioxide] affects the expression of CHRNA2 protein (PMID 28235547)
- Nicotine affects the reaction [[Oxygen deficiency co-treated with Carbon Dioxide] affects the expression of CHRNA3 protein] (PMID 28235547)
- [Oxygen deficiency co-treated with Carbon Dioxide] affects the expression of CHRNA3 protein (PMID 28235547)
- Nicotine affects the reaction [[Oxygen deficiency co-treated with Carbon Dioxide] affects the expression of CHRNA7 protein] (PMID 28235547)
- [Oxygen deficiency co-treated with Carbon Dioxide] affects the expression of CHRNA7 protein (PMID 28235547)
- Nicotine affects the reaction [[Oxygen deficiency co-treated with Carbon Dioxide] affects the expression of CHRNA9 protein] (PMID 28235547)
- [Oxygen deficiency co-treated with Carbon Dioxide] affects the expression of CHRNA9 protein (PMID 28235547)
- Nicotine affects the reaction [[Oxygen deficiency co-treated with Carbon Dioxide] affects the expression of CHRNB2 protein] (PMID 28235547)
- [Oxygen deficiency co-treated with Carbon Dioxide] affects the expression of CHRNB2 protein (PMID 28235547)
- [[sodium percarbonate co-treated with calcium peroxide] results in increased abundance of Oxygen] which results in increased expression of PECAM1 protein (PMID 26053405)
- [[sodium percarbonate co-treated with calcium peroxide] results in increased abundance of Oxygen] which results in increased expression of VWF protein (PMID 26053405)

Effects on cell and tissue processes:
- [calcium peroxide results in increased abundance of Oxygen] inhibits the reaction [Oxygen deficiency results in increased cell death], in Insulin-Secreting Cells (PMID 29051963)
- Oxygen deficiency results in increased cell death, in Insulin-Secreting Cells (PMID 29051963)
- [sodium percarbonate results in increased abundance of Oxygen] inhibits the reaction [Oxygen deficiency results in increased cell death], in Insulin-Secreting Cells (PMID 29051963)
- [Enzyme Inhibitors results in decreased mitochondrial electron transport, succinate to ubiquinone] which results in decreased metabolism of Oxygen, in Brain, Mitochondria (PMID 33359020)
- [frentizole analog results in decreased mitochondrial electron transport, succinate to ubiquinone] which results in decreased metabolism of Oxygen, in Brain, Mitochondria (PMID 33359020)
- [frentizole results in decreased mitochondrial electron transport, succinate to ubiquinone] which results in decreased metabolism of Oxygen, in Brain, Mitochondria (PMID 33359020)
- [malonic acid results in decreased mitochondrial electron transport, succinate to ubiquinone] which results in decreased metabolism of Oxygen, in Brain, Mitochondria (PMID 33359020)
- [Riluzole analog results in decreased mitochondrial electron transport, succinate to ubiquinone] which results in decreased metabolism of Oxygen, in Brain, Mitochondria (PMID 33359020)
- [Riluzole results in decreased mitochondrial electron transport, succinate to ubiquinone] which results in decreased metabolism of Oxygen, in Brain, Mitochondria (PMID 33359020)
- [Enzyme Inhibitors results in increased negative regulation of mitochondrial electron transport, NADH to ubiquinone] which results in decreased metabolism of Oxygen, in Brain, Mitochondria (PMID 33359020)
- [frentizole analog results in increased negative regulation of mitochondrial electron transport, NADH to ubiquinone] which affects the metabolism of Oxygen, in Brain, Mitochondria (PMID 33359020)
- [frentizole results in increased negative regulation of mitochondrial electron transport, NADH to ubiquinone] which results in decreased metabolism of Oxygen, in Brain, Mitochondria (PMID 33359020)
- [Riluzole analog results in increased negative regulation of mitochondrial electron transport, NADH to ubiquinone] which results in decreased metabolism of Oxygen, in Brain, Mitochondria (PMID 33359020)
- [Riluzole results in increased negative regulation of mitochondrial electron transport, NADH to ubiquinone] which results in decreased metabolism of Oxygen, in Brain, Mitochondria (PMID 33359020)
- [Rotenone results in increased negative regulation of mitochondrial electron transport, NADH to ubiquinone] which results in decreased metabolism of Oxygen, in Brain, Mitochondria (PMID 33359020)
- [lipopolysaccharide, Escherichia coli O111 B4 results in decreased oxygen transport] which results in decreased uptake of Oxygen, in Intestines (PMID 12744483)
- [Carbon Dioxide co-treated with Oxygen deficiency] results in decreased positive regulation of organ growth, in Brain (PMID 28506824)
- [[sodium percarbonate co-treated with calcium peroxide] results in increased abundance of Oxygen] which results in increased positive regulation of vascular wound healing, in Dermis (PMID 26053405)
- [[sodium percarbonate co-treated with calcium peroxide] results in increased abundance of Oxygen] which results in increased positive regulation of wound healing, spreading of epidermal cells, in Dermis (PMID 26053405)
- Dobutamine inhibits the reaction [Oxygen deficiency results in increased vasoconstriction], in Lung, Blood Vessels (PMID 7075232)
- Isoproterenol inhibits the reaction [Oxygen deficiency results in increased vasoconstriction], in Lung, Blood Vessels (PMID 7075232)
- Oxygen deficiency results in increased vasoconstriction, in Lung, Blood Vessels (PMID 7075232)
